# SUZ12
Organism: Homo sapiens

Complexes listed under this subunit:
- SUZ12/EZH2/YY1: YY1, SUZ12, EZH2 [SIGNOR]
- SUZ12/EED: EED x2, SUZ12 x2 [PDB, SIGNOR; PDB:5wg6]
- EED x4, SUZ12 x4, EZH2 x4, JARID2 x4 [PDB; PDB:5ls6]
- SUZ12/EZH2: SUZ12, EZH2 [Havugimana2012, SIGNOR, hu.MAP2]
- BRD7-EZH2-SUZ12 complex: SUZ12, EZH2, BRD7 [CORUM; PMID 21447565]
- HIC1-PCL3L-PCR2 complex: EED, HIC1, SUZ12, EZH2, PHF19 [CORUM; PMID 22315224]
- Ezh2 methyltransferase complex, cytosolic: EED, SUZ12, EZH2, EZH1 [Compleat; PMID 15882624]